Regulon: SiaR regulon
Species: Actinobacillus pleuropneumoniae serovar 7 str. AP76
Database: RegPrecise 3
Biological process: Sialic acid utilization
Effector: Glucosamine-6-phosphate
Regulator family: RpiR
Regulator locus tag: APP7_0748
Regulog: SiaR - Pasteurellales
Regulator type: Transcription factor
Regulation mode: repressor (activator)
Size: 8 genes in 2 operons
Method: comparative genomics reconstruction; positions are relative to the first gene's start codon

Regulated operons:
Operon neuA-nanE-nanK-nanA-nagB-nagA
  Site: AATGGTGTATTTATTCATA at -40 (score 4.4)
  neuA (APP7_1836): Putative N-acylneuraminate cytidylyltransferase (EC 2.7.7.43)
  nanE (APP7_1837): N-acetylmannosamine-6-phosphate 2-epimerase (EC 5.1.3.9)
  nanK (APP7_1838): N-acetylmannosamine kinase (EC 2.7.1.60)
  nanA (APP7_1839): N-acetylneuraminate lyase (EC 4.1.3.3)
  nagB (APP7_1840): Glucosamine-6-phosphate deaminase (EC 3.5.99.6)
  nagA (APP7_1841): N-acetylglucosamine-6-phosphate deacetylase (EC 3.5.1.25)
Operon yhcH-siaR
  Site: ATTGAAGTATATCTTCATT at -86 (score 5.3)
  yhcH (APP7_0749): Uncharacterized protein yhcH
  siaR (APP7_0748): Sialic acid utilization regulator, RpiR family
